# Ragulator complex

Organism: Homo sapiens
Source: CORUM
Cell line: HEK-293T cells
Purification: coimmunoprecipitation
Reference: PMID 20381137

Subunits (3):
- LAMTOR1 (late endosomal/lysosomal adaptor, MAPK and MTOR activator 1): Ragulator complex protein LAMTOR1
- LAMTOR2 (late endosomal/lysosomal adaptor, MAPK and MTOR activator 2): Ragulator complex protein LAMTOR2
- LAMTOR3 (late endosomal/lysosomal adaptor, MAPK and MTOR activator 3): Ragulator complex protein LAMTOR3

Synonyms: LAMTOR1-LAMTOR2-LAMTOR3 complex; p18-p14-MP1 complex
Functions: lysosomal membrane; regulation of MAPK cascade; cellular response to amino acid stimulus; positive regulation of TORC1 signaling
Disease: Mutations in LAMTOR2 (p14) causes a pronounced growth defect in humans. (PMID:17195838)
